Possible Homo sapiens genes, matched automatically to the figure's text: FGFR3, CHRNA4, MAP3K8, CROT, FYN, PIK3CA, PIK3CB, PIK3CD, PIK3CG, PIK3R3, PIK3R4, PIK3R5, PIK3R6, PIK3R1, PIK3R2, MAP3K5, ARC, NOL3, MAPK8, MAPK9, MAPK10, MAPT, SKP1

Caption: Hypothetical model of cotinine's potentiation of the α7 nAChR. The scheme represents the hypothetical positive allosteric modulation of the α7 nAChR by cotinine, and the activation of signaling pathways that are downstream of the a7 nAChR. The consequences of the activation by cotinine of components of the PI3K‐Akt‐GSK3β pathway on AD pathology are suggested. The activation of Akt by cotinine may result in the inhibition of the tau kinase GSK3β and consequently the formation of hyperphosphorylated forms of tau found in the neurofibrillary tangles (one of the neuropathological hallmarks of AD). Also, the inhibition of GSK3β may inhibit its pro‐apoptotic effect. On the other hand, the stimulation of pERK can stimulate pCREB activity and as a result stimulate the expression of Arc, a protein that participate in the remodeling of the synapses during learning and memory processes and is required for long‐term memory. CREB stimulate the expression of antiapoptotic factors such as Bcl2.
Paper: Cotinine: A Potential New Therapeutic Agent against Alzheimer's disease. Valentina Echeverria, et al. CNS Neurosci Ther. 2012 Jul;18(7):517-523. PMC6493450, F2
Pathway figure: Cotinine's potentiation of the A7 nAChR
